One subsystem of iSFV_1184, a genome-scale metabolic model of Shigella flexneri 5 str. 8401: 14 reactions and 21 genes.

- 2-Demethylmenaquinol 8 + Fumarate => 2-Demethylmenaquinone 8 + Succinate in the cytosol. Fumarate reductase (EC 1.3.99.1), encoded by frdD and frdC and frdB and frdA.
- ATP + CoA + Succinate <=> ADP + Phosphate + Succinyl-CoA in the cytosol. Succinyl-CoA synthetase (ADP-forming) (EC 6.2.1.5), encoded by sucC and sucD.
- Fumarate + H2O <=> L-Malate in the cytosol. Fumarase (EC 4.2.1.2), encoded by fumA or fumC.
- L-Malate + NAD+ <=> H+ + NADH + Oxaloacetate in the cytosol. Malate dehydrogenase (EC 1.1.1.37, 1.1.1.299), encoded by mdh.
- Acetyl-CoA + H2O + Oxaloacetate => Citrate + CoA + H+ in the cytosol. Citrate synthase (EC 2.3.3.16, 2.3.3.1, 2.3.3.3), encoded by gltA.
- Citrate <=> Cis-Aconitate + H2O in the cytosol. Aconitase (half-reaction A, Citrate hydro-lyase) (EC 4.2.1.3), encoded by acnB or acnA.
- Cis-Aconitate + H2O <=> Isocitrate in the cytosol. Aconitase (half-reaction B, Isocitrate hydro-lyase) (EC 4.2.1.3), encoded by acnB or acnA.
- Isocitrate + NADP+ <=> 2-Oxoglutarate + CO2 + NADPH in the cytosol. Isocitrate dehydrogenase (NADP) (EC 1.1.1.42), encoded by icdA.
- 2-Oxoglutarate + CoA + NAD+ => CO2 + NADH + Succinyl-CoA in the cytosol. 2-Oxogluterate dehydrogenase (EC 1.2.1.52, 2.3.1.61, 1.8.1.4, 1.2.4.2), encoded by lpdA and sucA and sucB.
- Citrate => Acetate + Oxaloacetate in the cytosol. Citrate lyase (EC 4.1.3.6), encoded by (citF and citE and citD) and ybdU.
- L-Malate + O2 <=> Hydrogen peroxide + Oxaloacetate in the cytosol. Malate oxidase (EC 1.1.5.4), no gene assigned.
- L-Malate + Ubiquinone-8 => Oxaloacetate + Ubiquinol-8 in the cytosol. Malate dehydrogenase (ubiquinone 8 as acceptor), encoded by mqo.
- L-Malate + Menaquinone 8 => Menaquinol 8 + Oxaloacetate in the cytosol. Malate dehydrogenase (menaquinone 8 as acceptor), encoded by mqo.
- Fumarate + Menaquinol 8 => Menaquinone 8 + Succinate in the cytosol. Fumarate reductase, encoded by frdD and frdC and frdB and frdA.

Genes: acnB, acnA, lpdA, sucA, sucB, citF, citE, citD, ybdU, gltA, frdD, frdC, frdB, frdA, fumA, fumC, icdA, mdh, mqo, sucC, sucD

Subsystem: Citric Acid Cycle